Relations of Homo sapiens KBTBD4 in Comparative Toxicogenomics Database, through Pathway Commons
Pathway Commons computed the links between genes from records about chemicals. Many just mean that two genes share a chemical or a treatment in the cited papers.

KBTBD4 has its expression controlled by NOG [PMID 27188386].
KBTBD4 is affected by CGP 52608 [PMID 28238834]; aflatoxin B1 [PMID 27153756]; benzo[a]pyrene [PMID 27901495]; bisphenol A [PMID 31601247]; copper(II) oxide [PMID 22077320]; cyclosporin A [PMID 20106945, 21632981]; dorsomorphin [PMID 27188386]; leflunomide [PMID 28988120]; methylmercury chloride [PMID 28001369]; paracetamol [PMID 29067470, 33387578]; phenylmercury acetate [PMID 26272509]; quercetin [PMID 21632981]; sodium arsenite [PMID 34032870]; trichostatin A [PMID 24935251, 26272509]; valproic acid [PMID 21427059, 23179753, 24935251, 25979313, 26272509, 27188386 and 2 more].
KBTBD4 is in a complex with RORA.